Mir30c-1 (MGI:MGI:2676909)
GO-CAM causal activity model. Organism: Mus musculus.

Annotated activities:
- Mir30c-1 acts causally upstream of or within long-term synaptic potentiation [expression pattern: PMID 25858512]
- Mir30c-1 acts causally upstream of or within negative regulation of osteoblast differentiation [direct assay: PMID 21628588]
- Mir30c-1 acts causally upstream of or within cellular response to lipopolysaccharide [direct assay: PMID 18762567]
- Mir30c-1 acts causally upstream of or within negative regulation of gene expression [direct assay: PMID 21628588]
- Mir30c-1 acts causally upstream of or within response to bacterium [expression pattern: PMID 24205035]
Other statements:
- Mir30c-1 (part of RISC complex) [direct assay: PMID 23185045]